1,2-(9Z, 12Z,15Z-octadecatrienoyl)-sn-glycero-3-phosphate (cpd25131) in ModelSEED biochemistry

formula C39H63O8P, charge -2, mass 692.0; SMILES CC/C=C\C/C=C\C/C=C\CCCCCCCC(=O)OC[C@H](COP(=O)([O-])[O-])OC(=O)CCCCCCC/C=C\C/C=C\C/C=C\CC; InChIKey SCTIGCPAHAZQNF-DHPXGRBXSA-L

Synonyms: 1-18:3-2-18:3-phosphatidate; 1-18:3-2-18:3-phosphatidic acid; 18:3-18:3-PA

MetaCyc CPD-8274

Formed in:
- H2O [inside] + ATP [inside] + 1,2-(9Z, 12Z,15Z-octadecatrienoyl)-sn-glycero-3-phosphate [inside] => ADP [inside] + Phosphate [inside] + H+ [inside] + 1,2-(9Z, 12Z,15Z-octadecatrienoyl)-sn-glycero-3-phosphate [outside] (rxn18238, EC 3.6.3.1)